# Ethylene imine
KEGG drug group DG01723

[Class]
* Antineoplastic
* DG01677  Alkylating agent

[Members]
* Thiotepa type ethylene imine
* D00583  Thiotepa (JAN/USP/INN)  <JP/US>
* D03036  Azetepa (USAN/INN)
* D03090  Benzodepa (USAN/INN)
* D05018  Meturedepa (USAN/INN)
* D06266  Uredepa (USAN/INN)
* D07254  Triaziquone (INN)
* D01270  Carboquone (JAN/INN)
* D02965  Apaziquone (USAN/INN)
* D03774  Diaziquone (USAN/INN)
